MNXR112398: gamma-L-glutamyl-[acp] carboxy-lyase (4-aminobutyryl-[acp]-forming)

Reaction: CO2 (MNXM13) + 4-Aminobutyryl-[acp] (MNXM97428) = gamma-L-Glutamyl-[acp] (MNXM727093)
Not balanced or not checked.
Compounds:
- CO2 (MNXM13; chebi:16526), CO2, charge 0, SMILES O=C=O
- 4-Aminobutyryl-[acp] (MNXM97428; chebi:81452), C4H8NOS*, charge 0, SMILES [*]SC(=O)CCCN
- gamma-L-Glutamyl-[acp] (MNXM727093; chebi:81451), C5H8NO3S*, charge 0, SMILES [*]SC(=O)CC[C@H](N)C(=O)O
EC numbers: 4.1.1.95 (L-glutamyl-[BtrI acyl-carrier protein] decarboxylase)

The same reaction in each source database:
- KEGG R08907 (gamma-L-glutamyl-[acp] carboxy-lyase (4-aminobutyryl-[acp]-forming)): gamma-L-Glutamyl-[acp] <=> 4-Aminobutyryl-[acp] + CO2
- MetaCyc RXN-13214: an L-glutamyl-[BtrI L-glutamyl-carrier protein] + H+ => a 4-amino butanoyl-[BtrI L-glutamyl-carrier protein] + CO2
